# C1y-C1z:*-O1a:C1b+C1y+C2x-C1b+C1y+C2x
KEGG reaction class RC03293 (atom-type changes at the reaction centre, the different atoms and the matched atoms)

Substrate-product pairs
* Mycinamicin IV / Mycinamicin V

Reactions
* Mycinamicin IV + NADPH + Oxygen + H+ <=> Mycinamicin V + NADP+ + H2O (R10877)

Pathways
* Biosynthesis of 12-, 14- and 16-membered macrolides (rn00522)
* Metabolic pathways (rn01100)
* Biosynthesis of secondary metabolites (rn01110)

Orthologs
* mycinamicin IV hydroxylase/epoxidase [EC:1.14.-.-] (K24390)
